A human disease entry

[Genes]
ALB (albumin)

[Pathways]
Thyroid hormone synthesis (hsa04918)

This disease is Analbuminemia.
KEGG disease H00248
Category: Endocrine and metabolic disease

Congenital analbuminemia (ANALBA) is a rare autosomal recessive disorder manifested by the absence or severe reduction of circulating serum albumin. Congenital analbuminemia is caused by mutations in the albumin gene. Patients have few clinical symptoms of their condition other than mild edema, hypotension, fatigue and, occasionally, a peculiar lower-body lipodystrophy. In contrast to the benign presentation of analbuminemia after birth, fetal or neonatal death of siblings is frequently observed in the families of analbuminemic subjects.

[Classification]
Human diseases in ICD-11 classification > 05 Endocrine, nutritional or metabolic diseases > Metabolic disorders > Other metabolic disorders > 5D0Y  Other specified metabolic disorders

[Cross-references]
ICD-11: 5D0Y
OMIM: 616000

[References]
Campagnoli M et al. A novel splicing mutation causes an undescribed type of analbuminemia. Biochim Biophys Acta 1586:43-9 (2002) doi:10.1016/s0925-4439(01)00084-9
Caridi G et al. Congenital analbuminemia caused by a novel aberrant splicing in the albumin gene. Biochem Med (Zagreb) 24:151-8 (2014) doi:10.11613/BM.2014.017
